Sterol regulatory element-binding protein 1 (SREBF1, UniProt P36956)

Organism: Homo sapiens

Reactions it takes part in:
SCAP/SREBF => Sterol regulatory element-binding protein 1 + Sterol regulatory element-binding protein cleavage-activating protein; catalysed by Membrane-bound transcription factor site-1 protease, Membrane-bound transcription factor site-2 protease
Sterol regulatory element-binding protein 1 + Promoter => [Sterol regulatory element-binding protein 1:Promoter]

Function:
Transcriptional activator required for lipid homeostasis. Regulates transcription of the LDL receptor gene as well as the fatty acid and to a lesser degree the cholesterol synthesis pathway (By similarity). Binds to the sterol regulatory element 1 (SRE-1) (5'-ATCACCCCAC-3'). Has dual sequence specificity binding to both an E-box motif (5'-ATCACGTGA-3') and to SRE-1 (5'-ATCACCCCAC-3').